Curated chemical-gene interactions, Comparative Toxicogenomics Database
Organism: Mus musculus

The compound results in decreased expression of protein:
- Pcna (PMID 15570007)
- Ptgs2 (PMID 11118042)

The compound affects the phosphorylation of protein:
- Akt1 (PMID 15570007)

The compound results in increased expression of mRNA:
- Psca (PMID 16949054)

Interactions in context:
- [the compound results in decreased expression of PTGS2 protein] which results in decreased chemical synthesis of Dinoprostone (PMID 11118042)

Compound: sulindac sulfone (MeSH C025463)
